Glycan: (Gal)3 (GalNAc)1 (Glc)1 (Neu5Ac)1 (Cer)1
KEGG glycan G04876

Properties
  Mass: 1143 (Cer)
  Composition: (Gal)3 (GalNAc)1 (Glc)1 (Neu5Ac)1 (Cer)1

Cross-references
  CCSD
  GlyTouCan: G18528HV
  JCGGDB: JCGG-STR000242
  LipidBank: GSG1294 GSG3029
